Subunit: TPST2
Organism: Homo sapiens

Complexes listed under this subunit:
- TPST2 x2 [PDB; PDB:3ap1, PDB:3ap3, PDB:3ap2]